Curated chemical-gene interactions, Comparative Toxicogenomics Database
Organism: Sparidae

The compound binds to protein:
- ESR1, ESR2 (PMID 19913605)

Compound: Tamoxifen (MeSH D013629)
